gluconeogenesis I (MetaCyc pathway; reactions matched in BKMS-react)

1. 2-phospho-D-glycerate = 3-phospho-D-glycerate
   enzyme: phosphoglycerate mutase (2,3-diphosphoglycerate-dependent) (EC 5.4.2.11) [Homo sapiens PGAM1, PGAM2, PGAM4, BPGM; Mus musculus Pgam1, Pgam2, Bpgm; Saccharomyces cerevisiae S288C GPM1, GPM2, GPM3; Escherichia coli K-12 gpmA; Arabidopsis thaliana gpmA1, gpmA2]; phosphoglycerate mutase (2,3-diphosphoglycerate-independent) (EC 5.4.2.12) [Escherichia coli K-12 gpmI; Arabidopsis thaliana PGM1, PGM2; Bacillus subtilis subsp. subtilis str. 168 gpmI]
   note: natural substrates
   ids: KEGG R01518; MetaCyc 3PGAREARR-RXN,RXN-15513; SABIO-RK 7641; BRENDA BR17
2. 2-phospho-D-glycerate = phosphoenolpyruvate + H2O
   enzyme: phosphopyruvate hydratase (EC 4.2.1.11) [Homo sapiens ENO4, ENO1, ENO3, ENO2; Mus musculus Eno4, Eno1, Eno3, Eno2; Saccharomyces cerevisiae S288C ENO1, ENO2, ERR1, ERR2, ERR3; Escherichia coli K-12 eno; Arabidopsis thaliana ENO1, ENO2, ENO3; Bacillus subtilis subsp. subtilis str. 168 eno]
   note: natural substrates
   ids: KEGG R00658; MetaCyc 2PGADEHYDRAT-RXN; SABIO-RK 8; BRENDA BR3384
3. D-fructose 1,6-bisphosphate + H2O = D-fructose 6-phosphate + phosphate
   enzyme: fructose-bisphosphatase (EC 3.1.3.11) [Homo sapiens FBP1, FBP2; Mus musculus Fbp1, Fbp2; Saccharomyces cerevisiae S288C FBP1; Escherichia coli K-12 fbp, yggF, glpX; Arabidopsis thaliana CFBP1, CYFBP; Bacillus subtilis subsp. subtilis str. 168 fbp, glpX]; N-acylneuraminate-9-phosphatase (EC 3.1.3.29) [Homo sapiens NANP; Mus musculus Nanp]; sedoheptulose-bisphosphatase (EC 3.1.3.37) [Saccharomyces cerevisiae S288C SHB17; Arabidopsis thaliana At3g55800]; 3'(2'),5'-bisphosphate nucleotidase (EC 3.1.3.7) [Homo sapiens BPNT1, BPNT2; Mus musculus Bpnt1, Bpnt2; Saccharomyces cerevisiae S288C MET22; Escherichia coli K-12 cysQ; Arabidopsis thaliana SAL1, SAL2, SAL3, SAL4, AHL, At4g05090; Bacillus subtilis subsp. subtilis str. 168 nrnA]
   note: natural substrates
   ids: KEGG R00762,R04780; MetaCyc F16BDEPHOS-RXN; SABIO-RK 10378,1117; BRENDA BR19198
4. D-fructose 1,6-bisphosphate = glycerone phosphate + D-glyceraldehyde 3-phosphate
   enzyme: fructose-bisphosphate aldolase (EC 4.1.2.13) [Homo sapiens ALDOA, ALDOB, ALDOC; Mus musculus Aldoa, Aldob, Aldoc; Saccharomyces cerevisiae S288C FBA1; Escherichia coli K-12 fbaB, fbaA; Arabidopsis thaliana FBA4, FBA5, FBA6, FBA7, FBA8, FBA1, FBA2, FBA3; Bacillus subtilis subsp. subtilis str. 168 fbaA]; tagatose-bisphosphate aldolase (EC 4.1.2.40) [Escherichia coli K-12 gatY, kbaY]
   note: natural substrates
   ids: KEGG R01068,R01070; MetaCyc F16ALDOLASE-RXN; SABIO-RK 1338,3; BRENDA BR344,BS398846
5. alpha-D-glucose 6-phosphate = beta-D-fructofuranose 6-phosphate
   enzyme: glucose-6-phosphate isomerase (EC 5.3.1.9) [Homo sapiens GPI; Mus musculus Gpi; Saccharomyces cerevisiae S288C PGI1; Escherichia coli K-12 pgi; Arabidopsis thaliana PGI1, PGIC; Bacillus subtilis subsp. subtilis str. 168 pgi]
   note: reversible; natural substrates
   ids: KEGG R02740; MetaCyc PGLUCISOM-RXN; BRENDA BR240
6. (S)-malate + NAD+ = oxaloacetate + NADH + H+
   enzyme: L-lactate dehydrogenase (EC 1.1.1.27) [Homo sapiens LDHAL6A, LDHAL6B, LDHA, LDHB, LDHC; Mus musculus Ldha, Ldhb, Ldhc; Bacillus subtilis subsp. subtilis str. 168 ldh]; D-lactate dehydrogenase (EC 1.1.1.28) [Escherichia coli K-12 ldhA]; malate dehydrogenase [NAD(P)+] (EC 1.1.1.299); L-2-hydroxycarboxylate dehydrogenase (NAD+) (EC 1.1.1.337); malate dehydrogenase (EC 1.1.1.37) [Homo sapiens MDH1, MDH2, PHGDH; Mus musculus Mdh1, Mdh2; Saccharomyces cerevisiae S288C MDH2, MDH1, MDH3; Escherichia coli K-12 mdh; Arabidopsis thaliana MDH1, MDH2, MDH3, At1g53240, At3g15020, At3g47520, PMDH1, PMDH2; Bacillus subtilis subsp. subtilis str. 168 mdh]; L-2-hydroxycarboxylate dehydrogenase [NAD(P)+] (EC 1.1.1.375); malate dehydrogenase (oxaloacetate-decarboxylating) (EC 1.1.1.38) [Homo sapiens ME2; Mus musculus Me2; Saccharomyces cerevisiae S288C MAE1; Escherichia coli K-12 maeA; Bacillus subtilis subsp. subtilis str. 168 mleA, maeA, malS]; hydroxypyruvate reductase (EC 1.1.1.81) [Homo sapiens GRHPR; Mus musculus Grhpr; Saccharomyces cerevisiae S288C GOR1; Escherichia coli K-12 ghrA, ghrB; Arabidopsis thaliana HPR2, HPR3]; malate dehydrogenase (NADP+) (EC 1.1.1.82) [Arabidopsis thaliana At5g58330]; 3-isopropylmalate dehydrogenase (EC 1.1.1.85) [Saccharomyces cerevisiae S288C LEU2; Escherichia coli K-12 leuB; Arabidopsis thaliana IMDH1, IMDH2, IMDH3; Bacillus subtilis subsp. subtilis str. 168 leuB]; phosphoglycerate dehydrogenase (EC 1.1.1.95) [Homo sapiens PHGDH; Mus musculus Phgdh; Saccharomyces cerevisiae S288C SER33, SER3; Escherichia coli K-12 serA; Arabidopsis thaliana PGDH1, PGDH2, PGDH3; Bacillus subtilis subsp. subtilis str. 168 serA]; diiodophenylpyruvate reductase (EC 1.1.1.96)
   note: natural substrates
   ids: KEGG R00342; MetaCyc MALATE-DEH-RXN,RXN-10813_WOP; SABIO-RK 113; BRENDA BR29300,BS188027
7. (S)-malate + NAD+ = pyruvate + CO2 + NADH + H+
   enzyme: malate dehydrogenase (oxaloacetate-decarboxylating) (EC 1.1.1.38) [Homo sapiens ME2; Mus musculus Me2; Saccharomyces cerevisiae S288C MAE1; Escherichia coli K-12 maeA; Bacillus subtilis subsp. subtilis str. 168 mleA, maeA, malS]; malate dehydrogenase (decarboxylating) (EC 1.1.1.39) [Arabidopsis thaliana NAD-ME1, NAD-ME2]; malate dehydrogenase (oxaloacetate-decarboxylating) (NADP+) (EC 1.1.1.40) [Homo sapiens ME3, ME1; Mus musculus Me3, Me1; Escherichia coli K-12 maeB; Arabidopsis thaliana NADP-ME1, NADP-ME2, NADP-ME3, NADP-ME4; Bacillus subtilis subsp. subtilis str. 168 ytsJ]; 3-isopropylmalate dehydrogenase (EC 1.1.1.85) [Saccharomyces cerevisiae S288C LEU2; Escherichia coli K-12 leuB; Arabidopsis thaliana IMDH1, IMDH2, IMDH3; Bacillus subtilis subsp. subtilis str. 168 leuB]; meso-tartrate dehydrogenase (EC 1.3.1.7)
   note: natural substrates
   ids: KEGG R00214; MetaCyc 1.1.1.39-RXN,RXN-19748; SABIO-RK 141; BRENDA BR29301,BS188113
8. (S)-malate + NADP+ = pyruvate + CO2 + NADPH + H+
   enzyme: malate dehydrogenase (oxaloacetate-decarboxylating) (EC 1.1.1.38) [Homo sapiens ME2; Mus musculus Me2; Saccharomyces cerevisiae S288C MAE1; Escherichia coli K-12 maeA; Bacillus subtilis subsp. subtilis str. 168 mleA, maeA, malS]; malate dehydrogenase (decarboxylating) (EC 1.1.1.39) [Arabidopsis thaliana NAD-ME1, NAD-ME2]; malate dehydrogenase (oxaloacetate-decarboxylating) (NADP+) (EC 1.1.1.40) [Homo sapiens ME3, ME1; Mus musculus Me3, Me1; Escherichia coli K-12 maeB; Arabidopsis thaliana NADP-ME1, NADP-ME2, NADP-ME3, NADP-ME4; Bacillus subtilis subsp. subtilis str. 168 ytsJ]; isocitrate dehydrogenase (NADP+) (EC 1.1.1.42) [Homo sapiens IDH1, IDH2; Mus musculus Idh1, Idh2; Saccharomyces cerevisiae S288C IDP2, IDP3, IDP1; Escherichia coli K-12 icd; Arabidopsis thaliana CICDH, At5g14590, ICDH; Bacillus subtilis subsp. subtilis str. 168 icd]; 3-isopropylmalate dehydrogenase (EC 1.1.1.85) [Saccharomyces cerevisiae S288C LEU2; Escherichia coli K-12 leuB; Arabidopsis thaliana IMDH1, IMDH2, IMDH3; Bacillus subtilis subsp. subtilis str. 168 leuB]
   note: natural substrates
   ids: KEGG R00216; MetaCyc MALIC-NADP-RXN; SABIO-RK 142; BRENDA BR29303,BS355850
9. ATP + 3-phospho-D-glycerate = ADP + 3-phospho-D-glyceroyl phosphate
   enzyme: phosphoglycerate kinase (GTP) (EC 2.7.2.10); phosphoglycerate kinase (EC 2.7.2.3) [Homo sapiens PGK1, PGK2; Mus musculus Pgk1, Pgk2; Saccharomyces cerevisiae S288C PGK1; Escherichia coli K-12 pgk; Arabidopsis thaliana PGK1, At1g56190, PGK3; Bacillus subtilis subsp. subtilis str. 168 pgk]
   note: natural substrates
   ids: KEGG R01512; MetaCyc PHOSGLYPHOS-RXN; SABIO-RK 6,7644; BRENDA BR47826,BS422744
10. D-glyceraldehyde 3-phosphate + phosphate + NAD+ = 3-phospho-D-glyceroyl phosphate + NADH + H+
   enzyme: glyceraldehyde-3-phosphate dehydrogenase (phosphorylating) (EC 1.2.1.12) [Homo sapiens GAPDHS, GAPDH; Mus musculus Gapdhs, Gapdh; Saccharomyces cerevisiae S288C TDH1, TDH2, TDH3; Escherichia coli K-12 gapA; Arabidopsis thaliana GAPC1, GAPC2, GAPCP1, GAPCP2; Bacillus subtilis subsp. subtilis str. 168 gapA]; glyceraldehyde-3-phosphate dehydrogenase (NADP+) (phosphorylating) (EC 1.2.1.13) [Arabidopsis thaliana GAPA1, GAPA2, GAPB]; glyceraldehyde-3-phosphate dehydrogenase (NAD(P)+) (phosphorylating) (EC 1.2.1.59) [Bacillus subtilis subsp. subtilis str. 168 gapB]; glyceraldehyde-3-phosphate dehydrogenase (NADP+) (EC 1.2.1.9) [Arabidopsis thaliana ALDH11A3]
   note: NADP+ (ec 1.2.1.59, see R01063); natural substrates
   ids: KEGG R01061; MetaCyc GAPDHSYNEC-RXN_WOP,GAPOXNPHOSPHN-RXN; SABIO-RK 5,7844; BRENDA BR1125_WOP,BS424785
11. D-Glyceraldehyde 3-phosphate = glycerone phosphate
   enzyme: triose-phosphate isomerase (EC 5.3.1.1) [Homo sapiens TPI1; Mus musculus Tpi1; Saccharomyces cerevisiae S288C TPI1; Escherichia coli K-12 tpiA; Arabidopsis thaliana TIM, CTIMC; Bacillus subtilis subsp. subtilis str. 168 tpiA]
   note: natural substrates
   ids: KEGG R01015; MetaCyc TRIOSEPISOMERIZATION-RXN; SABIO-RK 4; BRENDA BR219
12. ATP + oxaloacetate = ADP + phosphoenolpyruvate + CO2
   enzyme: phosphoenolpyruvate carboxylase (EC 4.1.1.31) [Escherichia coli K-12 ppc; Arabidopsis thaliana PPC1, PPC2, PPC3, PPC4]; phosphoenolpyruvate carboxykinase (diphosphate) (EC 4.1.1.38); phosphoenolpyruvate carboxykinase (ATP) (EC 4.1.1.49) [Saccharomyces cerevisiae S288C PCK1; Escherichia coli K-12 pckA; Arabidopsis thaliana PCK1, PCK2; Bacillus subtilis subsp. subtilis str. 168 pckA]
   note: natural substrates
   ids: KEGG R00341; MetaCyc PEPCARBOXYKIN-RXN; SABIO-RK 151; BRENDA BR308
13. ATP + pyruvate + H2O = AMP + phosphoenolpyruvate + phosphate
   enzyme: pyruvate kinase (EC 2.7.1.40) [Homo sapiens PKM, PKLR; Mus musculus Pkm, Pklr; Saccharomyces cerevisiae S288C CDC19, PYK2; Escherichia coli K-12 pykF, pykA; Arabidopsis thaliana At4g26390, PKP1, PKP2, PKP3, PKP4; Bacillus subtilis subsp. subtilis str. 168 pyk]; pyruvate, water dikinase (EC 2.7.9.2) [Escherichia coli K-12 ppsA]
   note: multi-step reaction; natural substrates, multi-step reaction
   ids: KEGG R00199; MetaCyc PEPSYNTH-RXN; SABIO-RK 148; BRENDA BR48097
Gene names in square brackets are Swiss-Prot proteins with that EC number.